Pathway figure: Hypothesized metabolic pathway of methylphosphonate in Prochlorococcus strain MIT9301
Paper: Methylphosphonate Oxidation in Prochlorococcus Strain MIT9301 Supports Phosphate Acquisition, Formate Excretion, and Carbon Assimilation into Purines. Oscar A. Sosa, et al. Appl Environ Microbiol. 2019 Jul 1;85(13):e00289-19. PMC6581173, F5

Caption: Hypothesized metabolic pathway of methylphosphonate in Prochlorococcus strain MIT9301. Methylphosphonate (MPn) is transported across the cell membrane (gray lines) by the PtxABC ATP-binding cassette transport system. MPn carbon is hydroxylated by PhnY, an Fe(II)/α-ketoglutarate-dependent dioxygenase, forming hydroxymethylphosphonate (HMPn). PhnZ, an Fe(II)-dependent oxygenase of the histidine-aspartate hydrolase superfamily, completes the oxidation of MPn to formate and inorganic phosphate (Pi). Formate can be excreted through the cell membrane by simple diffusion or by an unknown transporter. Formate is also assimilated by PurT to form FGAR (formyl-glycinamide ribose). FGAR is further modified in the synthesis of purine ribonucleotides.
